Regulation of endogenous retroelements by Piwi-interacting RNAs (piRNAs)

Organism: Homo sapiens
Source: Reactome R-HSA-9845323; GO: transposable element silencing by piRNA-mediated heterochromatin formation (GO:0141006)

PIWI-interacting RNAs (piRNAs) are short RNAs of 24-31 nucleotides that are produced by cleavage of longer RNAs and amplification by a "ping-pong" mechanism involving rounds of strand hybridization and cleavage (reviewed in Sun et al. 2022). The piRNAs are loaded onto PIWI proteins (PIWIL1, PIWIL2, PIWIL4) that are then guided by base-pairing of the piRNAs to nascent and mature transcripts, where the PIWI:piRNA complexes initiate transcriptional and post-transcriptional silencing, respectively (reviewed in Czech et al. 2018, Onishi et al. 2021, Wang et al. 2023).
In mice, sources of piRNAs include transposon RNAs, long non-coding RNAs, exon transcripts, and RNAs from unannotated regions of the genome (Aravin et al. 2007, 2008). Two populations of piRNAs are observed during mouse development: pre-pachytene piRNAs and pachytene piRNAs (Aravin et al. 2008, Gan et al. 2011). Pre-pachytene piRNAs are present prenatally in prospermatogonial cells and postnatally in spermatogonial cells. Pachytene piRNAs are present in more mature postnatal spermatocytes and spermatids. The piRNAs derived from retroelements comprise about half (Aravin et al. 2008) or less (Gan et al. 2011) of the total pre-pachytene piRNAs and the portion falls sharply from pre-pachytene to pachytene (Gan et al. 2011).
In mice, PIWIL2 (MILI, Piwil2 gene) is first detected in primordial germ cells that have reached the genital ridge and expression persists through meiosis in adults. PIWIL4 (MIWI2, PIWIl4 gene) is present in mouse germ cells during de novo DNA methylation shortly before and after birth. PIWIL1 (MIWI, PIWIL1 gene) is present during later stages of meiosis after birth (Aravin et al. 2008). PIWIL4 and PIWIL2 participate in re-methylation of the genome in mouse germ cells and consequent repression of transposable elements (Carmell et al. 2007, Aravin et al. 2008, Kuramochi-Miyagawa et al. 2008, Zoch et al. 2020). In mice, the piRNAs bound by PIWIL4 bind nascent transcripts of transposable elements and connects to the de novo DNA methylation machinery via SPOCD1 and C19ORF84 to direct DNA methylation to the transposable elements (Zoch et al. 2020, 2024). Mutations in SPOCD1 are associated with infertility in men (Zoch et al. 2024)
References, PMID: 21602304, 17395546, 36104626, 18922463, 34724117, 38359823, 34347367, 30476449, 18381894, 17446352, 32674113

Parent pathway: Regulation of endogenous retroelements

Steps in order:

Step 1: PIWIL4:piRNA binds nascent LINE1 pre-RNA and recruits SPOCD1, C19ORF84, DNMT3A, DNMT3L, the NURD complex, and the BAF complex
Reaction: NuRD complex + C19orf84 + L1HS,L1PA2,L1PA3 RNA + SPOCD1 + DNMT3A + BAF complex + PIWIL4:2'-O-methyl-piRNA + DNMT3L => nascent LINE-1 RNA transcript:MeR-PIWIL4:2'-O-methyl-piRNA:SPOCD1:DNMT3A:DNMT3L
Compartment: nucleoplasm
In fetal gonocytes undergoing de novo DNA methylation, piRNA-associated PIWIL4 (also called HIWI2 in humans and MIWI2 in mice) associates with complementary nascent RNAs of retroelements such as LINE1 (inferred from mice in Aravin et al. 2007) and with SPOCD1, which interacts with C19ORF84, the DNA methyltransferase DNMT3A, the regulatory subunit DNMT3L, and components of the BAF and NURD chromatin remodelling complexes (Zoch et al. 2024, and inferred from mouse homologs in Zoch et al. 2020, reviewed in Li et al. 2020, Wang and Lin 2021). The roles of the BAF and NURD complexes in transposon silencing are not characterized. In mice, a transposon specific DNA methylase, DNMT3C, is also recruited by SPOCD1, however humans lack an identifiable orthologue of DNMT3C (Zoch et al. 2024).
SPOCD1 iinteracts directly with C19ORF84, which interacts with DNMT3L and with MTA2 of the NURD complex (Zoch et al. 2024). Both SPOCD1 and C19ORF84 are required for de novo DNA methylation of transposable elements, which are sources of piRNAs (Zoch et al. 2024, and inferred from mouse homologs in Zoch et al. 2020).
Transcription of transposable elements during transient genome-wide demethylation during gametogenesis thus leads, via piRNAs, PIWIL4, and SPOCD1, to establishment of DNA methylation at pre-existing and newly transposed elements. In human embryonic stem cells, young LINE1 elements (L1HS, L1PA2) are methylated by DNMTs probably directed by piRNAs (Castro-Diaz et al. 2014). PIWIL4 is observed in nuclei of human male fetal germ cells and piRNAs corresponding to the young LINE1 retroelements L1HS, L1PA2, and L1PA3 are most abundant (Reznik et al. 2019).
Where:
  NuRD complex = complex of MTA1, MTA2, MTA3, (GATAD2A, GATAD2B), Mi-2, RBBP4, HDAC1:HDAC2, RBBP7, MBD3
  MTA1, MTA2, MTA3 = any of MTA1, MTA2, MTA3
  (GATAD2A, GATAD2B) = any of GATAD2A, GATAD2B
  Mi-2 = any of CHD4, CHD3
  HDAC1:HDAC2 = complex of HDAC2, HDAC1
  L1HS,L1PA2,L1PA3 RNA = any of L1PA2 RNA, L1PA3 RNA, L1HS RNA
  BAF complex = complex of DPF1,2,3, SMARCB1, BCL7A,B,C, ARID1A,B, SMARCE1, SMARCD1,2,3, 2 SMARCC1,2, ACTB, ACTL6A, SS18,SS18L1, SMARCA2,SMARCA4
  DPF1,2,3 = any of DPF1, DPF2, DPF3
  BCL7A,B,C = any of BCL7A, BCL7B, BCL7C
  ARID1A,B = any of ARID1A, ARID1B
  SMARCD1,2,3 = any of SMARCD1, SMARCD2, SMARCD3
  SMARCC1,2 = any of SMARCC1, SMARCC2
  SS18,SS18L1 = any of SS18, SS18L1
  SMARCA2,SMARCA4 = any of SMARCA2, SMARCA4
  PIWIL4:2'-O-methyl-piRNA = complex of 2'-O-methyl-piRNA, MeR-PIWIL4
  MeR-PIWIL4: with symmetric dimethyl-L-arginine
  nascent LINE-1 RNA transcript:MeR-PIWIL4:2'-O-methyl-piRNA:SPOCD1:DNMT3A:DNMT3L = complex of NuRD complex, C19orf84, L1HS,L1PA2,L1PA3 RNA, DNMT3A, SPOCD1, BAF complex, PIWIL4:2'-O-methyl-piRNA, DNMT3L
References, PMID: 33419460, 32895365, 24939876, 38359823, 30658985, 17446352, 21613236, 32674113
Follows, from another pathway: PIWIL4:piRNA translocates from cytosol to nucleus (in PIWI-interacting RNA (piRNA) biogenesis)
Followed by: step 2

Step 2: DNMT3A:DNMT3L in nascent RNA transcript:MeR-PIWIL4:2'-O-methyl-piRNA:SPOCD1:DNMT3A:DNMT3L methylates cytosine in DNA
Reaction: Chromatin + SAM => Chromatin with 5mC + SAH
Compartment: nucleoplasm
Catalyst: nascent LINE-1 RNA transcript:MeR-PIWIL4:2'-O-methyl-piRNA:SPOCD1:DNMT3A:DNMT3L, DNA (cytosine-5-)-methyltransferase activity, acting on CpN substrates (active unit: DNMT3A:DNMT3L) (EC 2.1.1.37)
A piRNA bound to PIWIL4 (HIWI2) interacts by base complementarity with a nascent transcript of a transposable element, thus bringing PIWIL4 to the transposable element locus (inferred from mouse homologs in Zoch et al. 2020). PIWI4L binds SPOCD1, which recruits DNMT3A and DNMT3L to methylate the DNA of the transposable element (inferred from mouse homologs). PIWI4L also interacts with the NuRD and BAF chromatin modifying complexes, however the roles of the NuRD and BAF complexes in transposon silencing are not known (inferred from mouse homologs in Zoch et al. 2020). TEX15 is required for piRNA-directed DNA methylation, but does not associate with SPOCD1 and may act upstream or in parallel to SPOCD1 (inferred from mouse homologs in Schöpp et al. 2020).
Where:
  Chromatin = complex of Nucleosome (Deacetylated), DNA
  Nucleosome (Deacetylated) = complex of 2 HIST1H4 (H4C1), 2 Histone H2B, 2 Histone H2A, 2 Histone H3
  Histone H2B = any of HIST1H2BK, HIST3H2BB, HIST1H2BA (H2BC1), HIST1H2BC (H2BC4), HIST1H2BD (H2BC5), HIST1H2BL, HIST1H2BN, HIST1H2BM, HIST1H2BB (H2BC3), HIST1H2BH (H2BC9), HIST1H2BO, HIST2H2BE, HIST1H2BJ, H2BFS (H2BC12L)
  Histone H2A = any of Histone H2A-Bbd (H2AB1), HIST1H2AB (H2AC4), HIST1H2AJ, HIST1H2AD (H2AC7), HIST1H2AC (H2AC6), HIST2H2AA3, HIST2H2AC, H2AFJ (H2AJ), H2AFV (H2AZ2), H2AFX (H2AX)
  Histone H3 = any of HIST1H3A (H3C1), HIST2H3A (H3C15), H3F3A (H3-3A)
  SAM = S-adenosyl-L-methionine zwitterion
  Chromatin with 5mC = complex of methylated DNA, Nucleosome (Deacetylated)
  SAH = S-adenosyl-L-homocysteine zwitterion
References, PMID: 24939876, 32719317, 32674113

Participating genes (66): ACTB, ACTL6A, ARID1A, ARID1B, BCL7A, BCL7B, BCL7C, C19orf84, CHD3, CHD4, DNMT3A, DNMT3L, DPF1, DPF2, DPF3, GATAD2A, GATAD2B, H2AB1, H2AC14, H2AC18, H2AC20, H2AC4, H2AC6, H2AC7, H2AJ, H2AX, H2AZ2, H2BC1, H2BC11, H2BC12, H2BC12L, H2BC13, H2BC14, H2BC15, H2BC17, H2BC21, H2BC26, H2BC3, H2BC4, H2BC5, H2BC9, H3-3A, H3C1, H3C15, H4C1, HDAC1, HDAC2, MBD3, MTA1, MTA2, MTA3, PIWIL4, RBBP4, RBBP7, SMARCA2, SMARCA4, SMARCB1, SMARCC1, SMARCC2, SMARCD1, SMARCD2, SMARCD3, SMARCE1, SPOCD1, SS18, SS18L1